isazophos
organism not stated, Comparative Toxicogenomics Database, MeSH C034091

Isazophos results in decreased activity of protein:
- ACHE (PMID 21251949)
